other (part 1 of 3)
Organism: Drosophila melanogaster
Source: FlyPhoneDB2

Ligand -> receptor pairs (+ joins subunits):
1. Burs -> rk (high rank; annotation)
2. sNPF -> sNPF-R (high rank; annotation)
3. AstC -> AstC-R2 (high rank; annotation)
4. CNMa -> CNMaR (high rank; annotation)
5. ITP -> Gyc76C (high rank; annotation)
6. AstC -> AstC-R1 (high rank; annotation)
7. Tk -> TkR86C (high rank; annotation)
8. Tk -> TkR99D (high rank; annotation)
9. Dh31 -> Dh31-R (high rank; annotation)
10. Gpb5 -> Lgr1 (high rank; annotation)
11. Mip -> SPR (high rank; annotation)
12. AstA -> AstA-R1 (high rank; annotation)
13. AstA -> AstA-R2 (high rank; annotation)
14. CCAP -> CCAP-R (high rank; annotation)
15. NPF -> NPFR (high rank; annotation)
16. CCHa1 -> CCHa1-R (high rank; annotation)
17. CCHa2 -> CCHa2-R (high rank; annotation)
18. jeb -> Alk (high rank; annotation)
19. amon -> tll (high rank; annotation)
20. Notum -> dlp (high rank; annotation)
21. Appl -> APP-BP1 (high rank; annotation)
22. Manf -> Bsg (high rank; annotation)
23. Lar -> Sdc (high rank; annotation)
24. Sdc -> Lar (high rank; annotation)
25. sns -> kirre (high rank; annotation)
26. bdl -> bdl (high rank; annotation)
27. Bsg -> Bsg (high rank; annotation)
28. Cad86C -> Cad86C (high rank; annotation)
29. Cad87A -> Cad87A (high rank; annotation)
30. Cad88C -> Cad88C (high rank; annotation)
31. Cad89D -> Cad89D (high rank; annotation)
32. Cad96Ca -> Cad96Ca (high rank; annotation)
33. Cad96Cb -> Cad96Cb (high rank; annotation)
34. Cad99C -> Cad99C (high rank; annotation)
35. CadN2 -> CadN2 (high rank; annotation)
36. Cals -> Cals (high rank; annotation)
37. caps -> caps (high rank; annotation)
38. CG13506 -> CG13506 (high rank; annotation)
39. CG34353 -> CG34353 (high rank; annotation)
40. CG7166 -> CG7166 (high rank; annotation)
41. chp -> chp (high rank; annotation)
42. Con -> Con (high rank; annotation)
43. Cont -> Cont (high rank; annotation)
44. Dscam1 -> Dscam1 (high rank; annotation)
45. Dscam4 -> Dscam4 (high rank; annotation)
46. Fas1 -> Fas1 (high rank; annotation)
47. Fas2 -> Fas2 (high rank; annotation)
48. Fas3 -> Fas3 (high rank; annotation)
49. fw -> fw (high rank; annotation)
50. ImpL2 -> ImpL2 (high rank; annotation)
51. kirre -> kirre (high rank; annotation)
52. klg -> klg (high rank; annotation)
53. kug -> kug (high rank; annotation)
54. Lac -> Lac (high rank; annotation)
55. Lar -> Lar (high rank; annotation)
56. peb -> peb (high rank; annotation)
57. sdk -> sdk (high rank; annotation)
58. sns -> sns (high rank; annotation)
59. stan -> stan (high rank; annotation)
60. tutl -> tutl (high rank; annotation)
61. wrapper -> wrapper (high rank; annotation)
62. Proc -> Proc-R (high rank; annotation)
63. Pburs -> rk (high rank; annotation)
64. SIFa -> SIFaR (high rank; annotation)
65. NT1 -> Toll-6 (high rank; annotation)
66. spz5 -> Toll-6 (high rank; annotation)
67. Ephrin -> Eph (high rank; annotation)
68. Sema1a -> PlexA (high rank; annotation)
69. Sema2a -> PlexA (high rank; annotation)
70. Sema2a -> PlexB (high rank; annotation)
71. Sema5c -> PlexA (high rank; annotation)
72. Sema1a -> otk (high rank; annotation)
73. Wnt5 -> drl (high rank; annotation)
74. Wnt5 -> Drl-2 (high rank; annotation)
75. Wnt4 -> fj (high rank; annotation)
76. ft -> ds (high rank; annotation)
77. Cad74A -> Cad74A (high rank; annotation)
78. CadN -> CadN (high rank; annotation)
79. Dscam2 -> Dscam2 (high rank; annotation)
80. Dscam3 -> Dscam3 (high rank; annotation)
81. shg -> shg (high rank; annotation)
82. shv -> mys (high rank; annotation)
83. Wnt2 -> otk (high rank; annotation)
84. Wnt2 -> otk2 (high rank; annotation)
85. Wnt4 -> otk (high rank; annotation)
86. Ilp8 -> drl (high rank; annotation)
87. PlexA -> Gyc76C (high rank; annotation)
88. Nplp1 -> Gyc76C (high rank; annotation)
89. spz5 -> kek2 (high rank; annotation)
90. spz5 -> kek5 (high rank; annotation)
91. NT1 -> kek6 (high rank; annotation)
92. spz5 -> kek6 (high rank; annotation)
93. hh -> boi (high rank; annotation)
94. hh -> ihog (high rank; annotation)
95. Tig -> if (high rank; annotation)
96. Tig -> mys (high rank; annotation)
97. Sema2b -> PlexB (high rank; annotation)
98. Akh -> AkhR (high rank; annotation)
99. CCAP -> AkhR (high rank; annotation)
100. Crz -> AkhR (high rank; annotation)
101. Akh -> CCAP-R (high rank; annotation)
102. Crz -> CCAP-R (high rank; annotation)
103. Akh -> CrzR (high rank; annotation)
104. Dh44 -> Dh44-R1 (high rank; annotation)
105. Dh44 -> Dh44-R2 (high rank; annotation)
106. ETH -> ETHR (high rank; annotation)
107. Gpa2 -> Lgr1 (high rank; annotation)
108. Lk -> Lkr (high rank; annotation)
109. fog -> mthl1 (high rank; annotation)
110. Gbp1 -> mthl10 (high rank; annotation)
111. Capa -> PK2-R2 (high rank; annotation)
112. ETH -> PK2-R2 (high rank; annotation)
113. RYa -> RYa-R (high rank; annotation)
114. Dup99B -> SPR (high rank; annotation)
115. SP -> SPR (high rank; annotation)
116. Trissin -> TrissinR (high rank; annotation)
117. Capa -> CapaR (high rank; annotation)
118. Dsk -> CCKLR-17D1 (high rank; annotation)
119. Crz -> CrzR (high rank; annotation)
120. FMRFa -> FMRFaR (high rank; annotation)
121. Ms -> MsR1 (high rank; annotation)
122. Ms -> MsR2 (high rank; annotation)
123. Pdf -> Pdfr (high rank; annotation)
124. Capa -> PK1-R (high rank; annotation)
125. Hug -> PK2-R1 (high rank; annotation)
126. Hug -> PK2-R2 (high rank; annotation)
127. Appl -> Tsp5D (moderate rank; prediction)
128. Appl -> CG6739 (moderate rank; prediction)
129. Appl -> mtt (moderate rank; prediction)
130. Appl -> CG7497 (moderate rank; prediction)
131. Appl -> Tsp86D (moderate rank; prediction)
132. Appl -> Octalpha2R (moderate rank; prediction)
133. Appl -> Tsp96F (moderate rank; prediction)
134. fz3 -> fz (moderate rank; prediction)
135. N -> N (moderate rank; prediction)
136. N -> drl (moderate rank; prediction)
137. N -> Alk (moderate rank; prediction)
138. Fas2 -> Ca-alpha1D (moderate rank; prediction)
139. CG3556 -> Rh6 (moderate rank; prediction)
140. CG12730 -> arr (moderate rank; prediction)
141. shf -> drl (moderate rank; prediction)
142. fz4 -> fz2 (moderate rank; prediction)
143. Gbeta5 -> Irk2 (moderate rank; prediction)
144. Nrg -> Cont (moderate rank; prediction)
145. Tango10 -> CG45263 (moderate rank; prediction)
146. fw -> ItgaPS4 (moderate rank; prediction)
147. fw -> wit (moderate rank; prediction)
148. NetA -> fra (moderate rank; prediction)
149. NetB -> fra (moderate rank; prediction)
150. NetB -> unc-5 (moderate rank; prediction)
151. NetB -> AdoR (moderate rank; prediction)
152. NetB -> robo2 (moderate rank; prediction)
153. Gbeta13F -> GABA-B-R2 (moderate rank; prediction)
154. Lrp4 -> Neto (moderate rank; prediction)
155. Lrp4 -> Octbeta2R (moderate rank; prediction)
156. mmd -> mew (moderate rank; prediction)
157. mmd -> if (moderate rank; prediction)
158. mmd -> ItgaPS4 (moderate rank; prediction)
159. mmd -> Tsp96F (moderate rank; prediction)
160. Fur2 -> fz2 (moderate rank; prediction)
161. AnxB11 -> mtt (moderate rank; prediction)
162. AnxB11 -> Octalpha2R (moderate rank; prediction)
163. Arp2 -> Octbeta2R (moderate rank; prediction)
164. beta-Spec -> Ptp36E (moderate rank; prediction)
165. CG6788 -> Tl (moderate rank; prediction)
166. CG6788 -> mys (moderate rank; prediction)
167. CG6847 -> 5-HT1B (moderate rank; prediction)
168. CG6847 -> AstC-R2 (moderate rank; prediction)
169. Wnt5 -> Ror (moderate rank; prediction)
170. Wnt5 -> Vang (moderate rank; prediction)
171. Wnt5 -> ATP6AP2 (moderate rank; prediction)
172. Wnt5 -> Octbeta2R (moderate rank; prediction)
173. Pvf1 -> frac (moderate rank; prediction)
174. Pvf1 -> dlp (moderate rank; prediction)
175. Pvf1 -> Ret (moderate rank; prediction)
176. kek5 -> scb (moderate rank; prediction)
177. kek5 -> ItgaPS4 (moderate rank; prediction)
178. AnxB10 -> mtt (moderate rank; prediction)
179. AnxB10 -> Octalpha2R (moderate rank; prediction)
180. galectin -> mew (moderate rank; prediction)
181. galectin -> uif (moderate rank; prediction)
182. galectin -> Eaat1 (moderate rank; prediction)
183. CG13950 -> Ptp69D (moderate rank; prediction)
184. dpp -> Ret (moderate rank; prediction)
185. Arpc5 -> Octbeta2R (moderate rank; prediction)
186. daw -> Ret (moderate rank; prediction)
187. CG31954 -> Sr-CIV (moderate rank; prediction)
188. CG31954 -> Sdc (moderate rank; prediction)
189. CG31954 -> Cubn2 (moderate rank; prediction)
190. CG31954 -> CG42613 (moderate rank; prediction)
191. CG16704 -> CG31954 (moderate rank; prediction)
192. CG16704 -> Try29F (moderate rank; prediction)
193. CG16704 -> Np (moderate rank; prediction)
194. CG16704 -> Sb (moderate rank; prediction)
195. CG16704 -> CG11836 (moderate rank; prediction)
196. CG16704 -> CG18735 (moderate rank; prediction)
197. CG3513 -> scb (moderate rank; prediction)
198. CG3513 -> ItgaPS4 (moderate rank; prediction)
199. Rtnl1 -> sli (moderate rank; prediction)
200. Rtnl1 -> trn (moderate rank; prediction)
201. Rtnl1 -> Fili (moderate rank; prediction)
202. Col4a1 -> mew (moderate rank; prediction)
203. Col4a1 -> CG3355 (moderate rank; prediction)
204. Col4a1 -> scb (moderate rank; prediction)
205. Col4a1 -> ItgaPS4 (moderate rank; prediction)
206. tctn -> CG15923 (moderate rank; prediction)
207. CG9500 -> Ptp10D (moderate rank; prediction)
208. CG9500 -> mew (moderate rank; prediction)
209. CG9500 -> Cad96Ca (moderate rank; prediction)
210. Tsp -> Ptp10D (moderate rank; prediction)
211. Tsp -> Snmp2 (moderate rank; prediction)
212. uif -> Ror (moderate rank; prediction)
213. uif -> drl (moderate rank; prediction)
214. Wnt4 -> Nrk (moderate rank; prediction)
215. Wnt4 -> CG14866 (moderate rank; prediction)
216. wg -> Egfr (moderate rank; prediction)
217. CG15818 -> Dh31-R (moderate rank; prediction)
218. Spn28B -> dlp (moderate rank; prediction)
219. Tep2 -> mtt (moderate rank; prediction)
220. Tep2 -> AstC-R2 (moderate rank; prediction)
221. Tep2 -> TkR86C (moderate rank; prediction)
222. Tep2 -> Octalpha2R (moderate rank; prediction)
223. Tep2 -> Tsp96F (moderate rank; prediction)
224. Tep2 -> TkR99D (moderate rank; prediction)
225. LanB1 -> mew (moderate rank; prediction)
226. LanB1 -> scb (moderate rank; prediction)
227. LanB1 -> ItgaPS4 (moderate rank; prediction)
228. Spn28Dc -> CG9095 (moderate rank; prediction)
229. Acer -> AstC-R2 (moderate rank; prediction)
230. Acer -> AstC-R1 (moderate rank; prediction)
231. Sema1a -> Pvr (moderate rank; prediction)
232. Sema1a -> PlexB (moderate rank; prediction)
233. Spn31A -> mys (moderate rank; prediction)
234. kek2 -> trn (moderate rank; prediction)
235. kek2 -> Fili (moderate rank; prediction)
236. kek1 -> trn (moderate rank; prediction)
237. kek1 -> Fili (moderate rank; prediction)
238. kuz -> Tsp5D (moderate rank; prediction)
239. kuz -> Tsp26A (moderate rank; prediction)
240. kuz -> Tsp39D (moderate rank; prediction)
241. kuz -> Tsp42Ee (moderate rank; prediction)
242. kuz -> Tsp42El (moderate rank; prediction)
243. kuz -> side-VIII (moderate rank; prediction)
244. kuz -> Tsp86D (moderate rank; prediction)
245. kuz -> Tsp96F (moderate rank; prediction)
246. kuz -> CG45263 (moderate rank; prediction)
247. Ance -> CG10804 (moderate rank; prediction)
248. Ance -> AstC-R2 (moderate rank; prediction)
249. Ance -> AstC-R1 (moderate rank; prediction)
250. Ance-3 -> CG43066 (moderate rank; prediction)
251. CG18095 -> ItgaPS4 (moderate rank; prediction)
252. CG18095 -> mys (moderate rank; prediction)
253. Tep1 -> mtt (moderate rank; prediction)
254. Tep1 -> AstC-R2 (moderate rank; prediction)
255. Tep1 -> Octalpha2R (moderate rank; prediction)
256. Tep1 -> Tsp96F (moderate rank; prediction)
257. Tep1 -> TkR99D (moderate rank; prediction)
258. CadN -> CadN2 (moderate rank; prediction)
259. CadN2 -> Ptp10D (moderate rank; prediction)
260. CadN2 -> mew (moderate rank; prediction)
261. CadN2 -> if (moderate rank; prediction)
262. CadN2 -> CadN (moderate rank; prediction)
263. CadN2 -> Lar (moderate rank; prediction)
264. Hasp -> CG9095 (moderate rank; prediction)
265. Tep4 -> mtt (moderate rank; prediction)
266. Tep4 -> AstC-R2 (moderate rank; prediction)
267. Tep4 -> Octalpha2R (moderate rank; prediction)
268. Tep4 -> Tsp96F (moderate rank; prediction)
269. Tep4 -> TkR99D (moderate rank; prediction)
270. stw -> LpR2 (moderate rank; prediction)
271. Spn42Db -> CG9095 (moderate rank; prediction)
272. Spn42Db -> LpR2 (moderate rank; prediction)
273. CG8642 -> Ptp10D (moderate rank; prediction)
274. CG8642 -> mew (moderate rank; prediction)
275. CG8642 -> Sdc (moderate rank; prediction)
276. CG13748 -> CG31954 (moderate rank; prediction)
277. CG13748 -> Try29F (moderate rank; prediction)
278. CG13748 -> Np (moderate rank; prediction)
279. CG13748 -> Sb (moderate rank; prediction)
280. CG13748 -> CG11836 (moderate rank; prediction)
281. CG13748 -> CG18735 (moderate rank; prediction)
282. Np -> scb (moderate rank; prediction)
283. Np -> ItgaPS4 (moderate rank; prediction)
284. Np -> Sdc (moderate rank; prediction)
285. CG8172 -> mew (moderate rank; prediction)
286. CG8172 -> Np (moderate rank; prediction)
287. CG8172 -> ltl (moderate rank; prediction)
288. CG8172 -> trn (moderate rank; prediction)
289. CG8172 -> LpR2 (moderate rank; prediction)
290. CG13744 -> mew (moderate rank; prediction)
291. CG13744 -> uif (moderate rank; prediction)
292. unpg -> Glut1 (moderate rank; prediction)
293. Wnt2 -> stan (moderate rank; prediction)
294. Wnt2 -> Reck (moderate rank; prediction)
295. Wnt2 -> ATP6AP2 (moderate rank; prediction)
296. Wnt2 -> drl (moderate rank; prediction)
297. Mmp2 -> mew (moderate rank; prediction)
298. Mmp2 -> Fas3 (moderate rank; prediction)
299. Mmp2 -> Sdc (moderate rank; prediction)
300. Mmp2 -> Tl (moderate rank; prediction)
301. Mmp2 -> mys (moderate rank; prediction)
302. CAP -> scb (moderate rank; prediction)
303. CAP -> ItgaPS4 (moderate rank; prediction)
304. Ndg -> mew (moderate rank; prediction)
305. Spn47C -> hig (moderate rank; prediction)
306. Spn47C -> mys (moderate rank; prediction)
307. iotaTry -> mAChR-A (moderate rank; prediction)
308. iotaTry -> Lerp (moderate rank; prediction)
309. Cam -> SK (moderate rank; prediction)
310. Cam -> CG9095 (moderate rank; prediction)
311. Cam -> para (moderate rank; prediction)
312. Cam -> Pde1c (moderate rank; prediction)
313. Cam -> Ptp36E (moderate rank; prediction)
314. Cam -> mtt (moderate rank; prediction)
315. Cam -> sqa (moderate rank; prediction)
316. Cam -> trpl (moderate rank; prediction)
317. Cam -> KCNQ (moderate rank; prediction)
318. Cam -> Dh31-R (moderate rank; prediction)
319. Cam -> Egfr (moderate rank; prediction)
320. Cam -> AstC-R2 (moderate rank; prediction)
321. Cam -> Ac78C (moderate rank; prediction)
322. Cam -> 5-HT2B (moderate rank; prediction)
323. Cam -> InR (moderate rank; prediction)
324. Cam -> trp (moderate rank; prediction)
325. sca -> if (moderate rank; prediction)
326. Arf6 -> Pld (moderate rank; prediction)
327. Arf6 -> CG8243 (moderate rank; prediction)
328. sli -> trn (moderate rank; prediction)
329. sli -> caps (moderate rank; prediction)
330. sli -> Fili (moderate rank; prediction)
331. SP2353 -> Nrk (moderate rank; prediction)
332. SP2353 -> mys (moderate rank; prediction)
333. lbk -> btl (moderate rank; prediction)
334. lbk -> PlexB (moderate rank; prediction)
335. lbk -> Alk (moderate rank; prediction)
336. Sema2a -> scb (moderate rank; prediction)
337. Sema2a -> Egfr (moderate rank; prediction)
338. Sema2a -> mys (moderate rank; prediction)
339. CG5550 -> Ptp10D (moderate rank; prediction)
340. CG5550 -> mew (moderate rank; prediction)
341. CG5550 -> Tehao (moderate rank; prediction)
342. CG5550 -> scb (moderate rank; prediction)
343. CG5550 -> Tollo (moderate rank; prediction)
344. GstS1 -> Traf6 (moderate rank; prediction)
345. Spn53F -> CG9095 (moderate rank; prediction)
346. Sema1b -> PlexB (moderate rank; prediction)
347. Sema1b -> PlexA (moderate rank; prediction)
348. Sema5c -> btl (moderate rank; prediction)
349. Sema5c -> PlexB (moderate rank; prediction)
350. Toll-7 -> ItgaPS4 (moderate rank; prediction)
351. Lapsyn -> Abl (moderate rank; prediction)
352. robo1 -> scb (moderate rank; prediction)
353. robo1 -> mys (moderate rank; prediction)
354. Galphas -> Pdfr (moderate rank; prediction)
355. Galphas -> Adcy1 (moderate rank; prediction)
356. Galphas -> Ac13E (moderate rank; prediction)
357. Galphas -> Dh44-R2 (moderate rank; prediction)
358. Galphas -> Dh44-R1 (moderate rank; prediction)
359. Galphas -> CrzR (moderate rank; prediction)
360. Galphas -> Rh4 (moderate rank; prediction)
361. Galphas -> CG7497 (moderate rank; prediction)
362. Galphas -> Ac76E (moderate rank; prediction)
363. Galphas -> Ac78C (moderate rank; prediction)
364. Galphas -> Octbeta2R (moderate rank; prediction)
365. Galphas -> Dop1R1 (moderate rank; prediction)
366. Galphas -> Lgr1 (moderate rank; prediction)
367. Galphas -> Rh2 (moderate rank; prediction)
368. Galphas -> ninaE (moderate rank; prediction)
369. Galphas -> Octbeta1R (moderate rank; prediction)
370. Galphas -> AdoR (moderate rank; prediction)
371. Galphas -> CCAP-R (moderate rank; prediction)
372. Galphas -> Octbeta3R (moderate rank; prediction)
373. Mmp1 -> mew (moderate rank; prediction)
374. Mmp1 -> Fas3 (moderate rank; prediction)
375. Mmp1 -> Sdc (moderate rank; prediction)
376. Mmp1 -> Tl (moderate rank; prediction)
377. SiaT -> side-IV (moderate rank; prediction)
378. SiaT -> sns (moderate rank; prediction)
379. Trhn -> 5-HT1B (moderate rank; prediction)
380. Trhn -> 5-HT1A (moderate rank; prediction)
381. Trhn -> 5-HT2B (moderate rank; prediction)
382. Trhn -> Dop1R1 (moderate rank; prediction)
383. Trhn -> Octbeta1R (moderate rank; prediction)
384. LysP -> ItgaPS4 (moderate rank; prediction)
385. tfc -> Egfr (moderate rank; prediction)
386. cue -> rho-4 (moderate rank; prediction)
387. cue -> Octbeta2R (moderate rank; prediction)
388. cue -> LpR2 (moderate rank; prediction)
389. alpha-Spec -> Ptp36E (moderate rank; prediction)
390. Hsp83 -> htl (moderate rank; prediction)
391. CG10359 -> Ptp10D (moderate rank; prediction)
392. CG10359 -> mew (moderate rank; prediction)
393. CG10359 -> mys (moderate rank; prediction)
394. Gad1 -> mtt (moderate rank; prediction)
395. slow -> if (moderate rank; prediction)
396. CG7509 -> ItgaPS4 (moderate rank; prediction)
397. vn -> dlp (moderate rank; prediction)
398. CG6592 -> mAChR-A (moderate rank; prediction)
399. Galphai -> moody (moderate rank; prediction)
400. Galphai -> Adcy1 (moderate rank; prediction)
401. Galphai -> Ac13E (moderate rank; prediction)
402. Galphai -> Dop2R (moderate rank; prediction)
403. Galphai -> mAChR-A (moderate rank; prediction)
404. Galphai -> Lkr (moderate rank; prediction)
405. Galphai -> Rh7 (moderate rank; prediction)
406. Galphai -> Rh4 (moderate rank; prediction)
407. Galphai -> CG7497 (moderate rank; prediction)
408. Galphai -> AstC-R2 (moderate rank; prediction)
409. Galphai -> AstC-R1 (moderate rank; prediction)
410. Galphai -> Ac76E (moderate rank; prediction)
411. Galphai -> Ac78C (moderate rank; prediction)
412. Galphai -> Rh6 (moderate rank; prediction)
413. Galphai -> Lgr1 (moderate rank; prediction)
414. Galphai -> Octalpha2R (moderate rank; prediction)
415. Galphai -> Oct-TyrR (moderate rank; prediction)
416. Galphai -> AdoR (moderate rank; prediction)
417. Mp -> mew (moderate rank; prediction)
418. Mp -> dlp (moderate rank; prediction)
419. frac -> Ror (moderate rank; prediction)
420. frac -> dnt (moderate rank; prediction)
421. frac -> drl (moderate rank; prediction)
422. dally -> Tsp96F (moderate rank; prediction)
423. LanB2 -> mew (moderate rank; prediction)
424. LanB2 -> ItgaPS4 (moderate rank; prediction)
425. Ilp4 -> Octbeta2R (moderate rank; prediction)
426. Cubn2 -> drl (moderate rank; prediction)
427. Tsf2 -> Octbeta2R (moderate rank; prediction)
428. Hml -> hig (moderate rank; prediction)
429. Hml -> trn (moderate rank; prediction)
430. Hsc70-1 -> Tl (moderate rank; prediction)
431. Hsp110 -> Tl (moderate rank; prediction)
432. Hsp110 -> Tollo (moderate rank; prediction)
433. bbg -> Irk2 (moderate rank; prediction)
434. Pdi -> Mtp (moderate rank; prediction)
435. CG4998 -> mew (moderate rank; prediction)
436. CG4998 -> Np (moderate rank; prediction)
437. CG4998 -> trn (moderate rank; prediction)
438. CG4998 -> Lerp (moderate rank; prediction)
439. CG4998 -> LpR1 (moderate rank; prediction)
440. Ccn -> otk (moderate rank; prediction)
441. Ccn -> Nrk (moderate rank; prediction)
442. Ccn -> htl (moderate rank; prediction)
443. Ccn -> Tl (moderate rank; prediction)
444. NUCB1 -> CG8773 (moderate rank; prediction)
445. NUCB1 -> SP1029 (moderate rank; prediction)
446. CG7668 -> mys (moderate rank; prediction)
447. Spn77Ba -> moody (moderate rank; prediction)
448. Spn77Ba -> mtt (moderate rank; prediction)
449. Spn77Ba -> AstC-R2 (moderate rank; prediction)
450. Spn77Ba -> Octalpha2R (moderate rank; prediction)
451. Psn -> Nct (moderate rank; prediction)
452. Sems -> Neto (moderate rank; prediction)
453. Sems -> Sdc (moderate rank; prediction)
454. Sems -> btl (moderate rank; prediction)
455. Sems -> CG42613 (moderate rank; prediction)
456. Arf1 -> Pld (moderate rank; prediction)
457. Cont -> Nrg (moderate rank; prediction)
458. lab -> Glut1 (moderate rank; prediction)
459. zen2 -> Glut1 (moderate rank; prediction)
460. Scr -> Glut1 (moderate rank; prediction)
461. Antp -> Glut1 (moderate rank; prediction)
462. Ras85D -> 18w (moderate rank; prediction)
463. Ras85D -> AstC-R2 (moderate rank; prediction)
464. Calr -> mew (moderate rank; prediction)
465. CG8507 -> LpR1 (moderate rank; prediction)
466. Timp -> mew (moderate rank; prediction)
467. Timp -> btl (moderate rank; prediction)
468. Timp -> AstC-R2 (moderate rank; prediction)
469. Timp -> htl (moderate rank; prediction)
470. Timp -> PlexA (moderate rank; prediction)
471. Timp -> Abl (moderate rank; prediction)
472. snk -> scb (moderate rank; prediction)
473. snk -> Sfp24F (moderate rank; prediction)
474. Hsc70-2 -> Tl (moderate rank; prediction)
475. CG8483 -> cac (moderate rank; prediction)
476. CG8483 -> para (moderate rank; prediction)
477. CG8483 -> NaCP60E (moderate rank; prediction)
478. wntD -> otk (moderate rank; prediction)
479. wntD -> fz2 (moderate rank; prediction)
480. wntD -> fz (moderate rank; prediction)
481. Spn88Eb -> CG9095 (moderate rank; prediction)
482. Spn88Eb -> mys (moderate rank; prediction)
483. Hsc70-4 -> Octbeta2R (moderate rank; prediction)
484. Sb -> mew (moderate rank; prediction)
485. Sb -> scb (moderate rank; prediction)
486. Sb -> Toll-7 (moderate rank; prediction)
487. Sb -> ltl (moderate rank; prediction)
488. Sb -> frac (moderate rank; prediction)
489. Sb -> trn (moderate rank; prediction)
490. Sb -> LpR2 (moderate rank; prediction)
491. Irc -> AstC-R2 (moderate rank; prediction)
492. Irc -> AstC-R1 (moderate rank; prediction)
493. CG5246 -> mAChR-A (moderate rank; prediction)
494. CG7432 -> if (moderate rank; prediction)
495. CG7432 -> Sr-CIV (moderate rank; prediction)
496. CG7432 -> Sdc (moderate rank; prediction)
497. CG7432 -> ltl (moderate rank; prediction)
498. CG7432 -> trn (moderate rank; prediction)
499. CG7432 -> Lerp (moderate rank; prediction)
500. CG7432 -> Abl (moderate rank; prediction)
501. CG7432 -> Alk (moderate rank; prediction)
502. bnl -> Nep1 (moderate rank; prediction)
503. bnl -> if (moderate rank; prediction)
504. bnl -> dlp (moderate rank; prediction)
505. AnxB9 -> CG4313 (moderate rank; prediction)
506. AnxB9 -> mtt (moderate rank; prediction)
507. AnxB9 -> Octalpha2R (moderate rank; prediction)
508. btn -> Glut1 (moderate rank; prediction)
509. hh -> uif (moderate rank; prediction)
510. Hsp68 -> Tl (moderate rank; prediction)
511. crb -> Ret (moderate rank; prediction)
512. crb -> drl (moderate rank; prediction)
513. tok -> wit (moderate rank; prediction)
514. veli -> 5-HT2B (moderate rank; prediction)
515. CG11836 -> scb (moderate rank; prediction)
516. CG6277 -> 5-HT1B (moderate rank; prediction)
517. CG6277 -> AstC-R2 (moderate rank; prediction)
518. CG6271 -> Sdc (moderate rank; prediction)
519. pll -> Tehao (moderate rank; prediction)
520. CG5639 -> Pld (moderate rank; prediction)
521. CG5639 -> scramb1 (moderate rank; prediction)
522. Gp93 -> Tl (moderate rank; prediction)
523. CG11843 -> scb (moderate rank; prediction)
524. CG11843 -> Sfp24F (moderate rank; prediction)
525. CG14507 -> uif (moderate rank; prediction)
526. Tace -> Muc11A (moderate rank; prediction)
527. Tace -> mew (moderate rank; prediction)
528. Tace -> Tsp96F (moderate rank; prediction)
529. Tace -> rho-5 (moderate rank; prediction)
530. Spn100A -> CG9095 (moderate rank; prediction)
531. Sap-r -> ERR (moderate rank; prediction)
532. CG31999 -> Drl-2 (moderate rank; prediction)
533. CG31999 -> Ret (moderate rank; prediction)
534. CG31999 -> drl (moderate rank; prediction)
535. mav -> Ret (moderate rank; prediction)
536. Actbeta -> Ret (moderate rank; prediction)

Ligand-side genes: ATP6AP2 (ATPase H(+)-transporting accessory protein 2); Acer (Angiotensin-converting enzyme-related protein); Actbeta (Inhibin beta chain); Adck1 (AarF domain-containing kinase 1); Adgf-A; Adgf-A2; Ag5r; Ag5r2; Akh (Adipokinetic hormone); Ama (Protein amalgam); Ance (Angiotensin-converting enzyme); Ance-3; Antp (Homeotic protein antennapedia); AnxB10 (Annexin B10); AnxB11 (Annexin B11); AnxB9 (Annexin B9); Appl (Amyloid-beta-like protein); Arf1 (ADP-ribosylation factor 1); Arf6 (ADP-ribosylation factor 6); Arp2 (Actin-related protein 2); Arpc5; AstA (Allatostatin-A); AstC; BomS1 (Bomanin Short 1); BomS2 (Bomanin Short 2); BomS3 (Bomanin Short 3); BomS5 (Bomanin Short 5); BomS6 (Bomanin Short 6); BomT2 (Bomanin Tailed 2); Bsg; BthD (Selenoprotein BthD); Burs (Protein bursicon); CAP; CCAP (Cardioactive peptide); CCHa1 (Neuropeptide CCHamide-1); CCHa2 (Neuropeptide CCHamide-2); CDase (Pan-ceramidase); CG10163; CG10359; CG11170; CG11836; CG11843; CG12056 (Neuferricin homolog); CG12730; CG1299; CG13282; CG13506; CG13744; CG13748; CG13950; CG14507; CG15534; CG15537; CG15818; CG16704; CG16995; CG17633 (Zinc carboxypeptidase A 1); CG18095; CG18641; CG30281; CG31145 (Extracellular serine/threonine protein CG31145); CG31832; CG31954; CG31999; CG33458; CG33459; CG34353; CG3513; CG3556 (Uncharacterized protein CG3556); CG41520; CG4267; CG42780; CG45012; CG45263; CG4998; CG5246; CG5550; CG5639; CG6271; CG6277; CG6592; CG6788; CG6847; CG7166; CG7432; CG7509; CG7668; CG8172; CG8483; CG8507; CG8642; CG9500; CG9849 (PRADC1-like protein); CNMa; CREG; Cad74A; Cad86C (Cadherin-86C); Cad87A (Cadherin-87A); Cad88C; Cad89D (Cadherin-89D); Cad96Ca (Tyrosine kinase receptor Cad96Ca); Cad96Cb; Cad99C (Cadherin-99C); CadN (Neural-cadherin); CadN2 (Putative neural-cadherin 2); Calr (Calreticulin); Cals (Calsyntenin-1); Cam (Calmodulin); Capa (Cardio acceleratory peptide 2b); Ccn; Col4a1 (Collagen alpha-1(IV) chain); Con (Connectin); Cont (Contactin); Cp15 (Chorion protein S15); Cp16 (Chorion protein S16); Cp18 (Chorion protein S18); Cp19 (Chorion protein S19); Crz (Pro-corazonin); Cubn (Cubilin homolog); Cubn2; DIP-alpha; DIP-beta; DIP-delta; DIP-epsilon; DIP-eta; DIP-gamma; DIP-iota; DIP-kappa; DIP-lambda; DIP-theta; DIP-zeta; Delta (Neurogenic locus protein delta); Dh31 (Diuretic hormone class 2); Dh44; Diedel (Protein Diedel); Drs (Drosomycin); Dscam1 (Cell adhesion molecule Dscam1); Dscam2 (Cell adhesion molecule Dscam2); Dscam3; Dscam4; Dsk (Drosulfakinins); Dsp1 (High mobility group protein DSP1); Dup99B (Ductus ejaculatorius peptide 99B); ETH; EbpIII (Ejaculatory bulb-specific protein 3); Ephrin; FMRFa (FMRFamide-related peptides); Fas1 (Fasciclin-1); Fas2 (Fasciclin-2); Fas3 (Fasciclin-3); Fili; Fs; Fur2 (Furin-like protease 2); GIIIspla2; GILT3 (GILT-like protein 3); Gad1 (Glutamate decarboxylase); Galphai (G protein alpha i subunit); Galphas (G protein alpha s subunit); Gbeta13F (Guanine nucleotide-binding protein subunit beta-1); Gbeta5; Gbp1; Gp93; Gpa2; Gpb5; GstS1 (Glutathione S-transferase S1); Hasp; Hml; Hsc70-1 (Heat shock 70 kDa protein cognate 1); Hsc70-2 (Heat shock 70 kDa protein cognate 2); Hsc70-4 (Heat shock 70 kDa protein cognate 4); Hsp110; Hsp68 (Heat shock protein 68); Hsp70Ab (Heat shock 70 kDa protein Ab); Hsp70Bbb (Major heat shock 70 kDa protein Bbb); Hsp83 (Heat shock protein 83); Hug (Protein hugin); ITP; Ilp1 (Insulin-like peptide 1); Ilp2 (Insulin-like peptide 2); Ilp3 (Insulin-like peptide 3); Ilp4 (Insulin-like peptide 4); Ilp5 (Insulin-like peptide 5); Ilp6 (Insulin-like peptide 6); Ilp7 (Insulin-like peptide 7); Ilp8; ImpL2 (Neural/ectodermal development factor IMP-L2); Irc; Kaz1-ORFB; Lac (Lachesin); LanB1 (Laminin subunit beta-1); LanB2 (Laminin subunit gamma-1); Lapsyn; Lar (Tyrosine-protein phosphatase Lar); Lk (Leucokinin); Lrp4 (Low-density lipoprotein receptor-related protein 4); LysP (Lysozyme P); Manf (Mesencephalic astrocyte-derived neurotrophic factor homolog); Meltrin; Mip (Allatostatins MIP); Mmp1; Mmp2 (Matrix metalloproteinase-2); Mp; Ms (Dromyosuppressin); N (Neurogenic locus Notch protein); NPF (Neuropeptide F); NT1 (Neurotrophin 1); NUCB1 (Nucleobindin); Ndg (Nidogen); NetA (Netrin-A); NetB (Netrin-B); Nlg1; Nlg2; Notum (Palmitoleoyl-protein carboxylesterase NOTUM); Np; Npc2a (NPC intracellular cholesterol transporter 2 homolog a); Nplp1 (Neuropeptide-like 1); Nrg (Neuroglian); Nrx-1 (Neurexin 1); Obp56d (General odorant-binding protein 56d); PGRP-SA (Peptidoglycan-recognition protein SA); PGRP-SC2 (Peptidoglycan-recognition protein SC2); Pburs (Protein partner of bursicon); Pdf (Protein PDF); Pdi (Protein disulfide-isomerase); PlexA; Ppn (Papilin); Proc; Prosap; Psn (Presenilin homolog); Pvf1; RYa (RYamide neuropeptides); Ras85D (Ras-like protein 1); Rtnl1; SIFa (Neuropeptide SIFamide); SP (Sex peptide); SP2353; Sap-r; Sb (Serine proteinase stubble); Scr (Homeotic protein Sex combs reduced); Sdc (Syndecan); Sema1a (Semaphorin-1A); Sema1b; Sema2a (Semaphorin-2A); Sema2b; Sema5c (Semaphorin 5c); Sems (Seminase); Sgs4 (Salivary glue protein Sgs-4); SiaT; Spn100A; Spn27A (Serine protease inhibitor 27A); Spn28B; Spn28Dc (Serine protease inhibitor 28Dc); Spn31A; Spn38F; Spn42Da; Spn42Db; Spn43Aa; Spn47C; Spn53F; Spn55B; Spn77Ba (Serine protease inhibitor 77Ba); Spn88Ea (Serine protease inhibitor 88Ea); Spn88Eb; Tace (ADAM 17-like protease); Tango10; Tep1; Tep2; Tep4; Tig (Tiggrin); Timp (Tissue inhibitor of metalloproteinase); Tk (Tachykinins); Toll-7 (Toll-like receptor 7); TotA (Protein Turandot A); TotC (Protein Turandot C); Trhn; Trissin (Trissin); Tsf2 (Transferrin 2); Tsp; Vago (Protein Vago); Vm32E (Vitelline membrane protein Vm32E); Wnt2 (Protein Wnt-2); Wnt4 (Protein Wnt-4); Wnt5 (Protein Wnt-5); alpha-Spec (Spectrin alpha chain); alphaTry (Trypsin alpha); amon (Neuroendocrine convertase 2); ana (Protein anachronism); antr; bbg; bdl (Protein borderless); beta-Spec (Spectrin beta chain); bnl; btn; caps; chp (Chaoptin); crb (Protein crumbs); csw (Tyrosine-protein phosphatase corkscrew); cue (Protein cueball); cv; dally (Division abnormally delayed protein); daw (Protein dawdle); deltaTry (Trypsin delta); dlp; dpp (Protein decapentaplegic); ergic53; fog (Protein folded gastrulation); frac; ft (Cadherin-related tumor suppressor); fw; fz3 (Frizzled-3); fz4 (Frizzled-4); galectin; hh (Protein hedgehog); iotaTry (Trypsin iota); jeb; kek1; kek2; kek5; kirre; klg; kug (Fat-like cadherin-related tumor suppressor homolog); kuz; lab (Homeotic protein labial); lbk; lectin-21Ca; lectin-24A; lectin-28C; lectin-37Db (C-type lectin 37Db); mav; mmd; myo; nec; obst-E (Protein obstructor-E); peb; pll (Serine/threonine-protein kinase pelle); robo1; sNPF (Short neuropeptide F); sca (Protein scabrous); sdk (Protein sidekick); shf (Protein shifted); shg (DE-cadherin); shv (DnaJ homolog shv); sli (Protein slit); slow; snk (Serine protease snk); sns; spz5 (Protein spaetzle 5); stan (Protocadherin-like wing polarity protein stan); stw (Laccase 2); tctn (Tectonic); tfc; thetaTry (Trypsin theta); tok (Protein tolkin); tutl (Protein turtle); uif; unpg (Homeobox protein unplugged); upd1; upd2; veli; vn (Protein vein); wb; wg (Protein wingless); wntD (Wnt inhibitor of Dorsal protein); wrapper; zen2 (Protein zerknuellt 2)
Receptor genes: 18w; 5-HT1A (5-hydroxytryptamine receptor 2A); 5-HT1B (5-hydroxytryptamine receptor 2B); 5-HT2B; APP-BP1 (Nedd8-activating enzyme E1 regulatory subunit); ATP6AP2 (ATPase H(+)-transporting accessory protein 2); Abl (Tyrosine-protein kinase Abl); Ac13E; Ac76E (Adenylate cyclase type 2); Ac78C (Adenylyl cyclase 78C); Adcy1 (Adenylate cyclase 1); AdoR; AkhR; Alk; Amnionless (Protein amnionless); Appl (Amyloid-beta-like protein); AstA-R1; AstA-R2; AstC-R1; AstC-R2; Bsg; C1GalTA (Glycoprotein-N-acetylgalactosamine 3-beta-galactosyltransferase 1); C4st; C901; CCAP-R (Cardioacceleratory peptide receptor); CCHa1-R (Neuropeptide CCHamide-1 receptor); CCHa2-R (Neuropeptide CCHamide-2 receptor); CCKLR-17D1; CG10000; CG10702 (Protein CG10702); CG10738; CG10804; CG11007 (Thioredoxin-related transmembrane protein 2 homolog); CG11029; CG11357; CG11703; CG11836; CG12159; CG13506; CG1371; CG13937; CG14015; CG14024; CG14866; CG15358; CG15760; CG15923; CG1632; CG16868 (VWFA and cache domain-containing protein CG16868); CG17271; CG17593; CG18735; CG30036; CG30037; CG3038; CG31145 (Extracellular serine/threonine protein CG31145); CG31183; CG31776; CG31787; CG31954; CG3216; CG32225; CG3253; CG33303; CG33310; CG3355; CG34353; CG34355; CG3662; CG42342 (Collagen alpha chain CG42342); CG42613; CG43066; CG4313; CG45263; CG4558; CG5250; CG6739; CG7166; CG7289; CG7304; CG7497; CG7565; CG7579; CG8243; CG8668; CG8673; CG8773; CG9095; CG9109; CG9257; CG9308; CHOp24; CNMaR; Ca-Ma2d; Ca-alpha1D (Voltage-dependent calcium channel type D subunit alpha-1); Cad74A; Cad86C (Cadherin-86C); Cad87A (Cadherin-87A); Cad88C; Cad89D (Cadherin-89D); Cad96Ca (Tyrosine kinase receptor Cad96Ca); Cad96Cb; Cad99C (Cadherin-99C); CadN (Neural-cadherin); CadN2 (Putative neural-cadherin 2); Cals (Calsyntenin-1); CapaR (Neuropeptides capa receptor); Chpf; Chsy; Con (Connectin); Cont (Contactin); CrzR; Csgalnact; Cubn2; Delta (Neurogenic locus protein delta); Dg; Dh31-R; Dh44-R1; Dh44-R2; Dop1R1 (Dopamine receptor 1); Dop2R (Dopamine D2-like receptor); Dpp10; Drl-2; Dscam1 (Cell adhesion molecule Dscam1); Dscam2 (Cell adhesion molecule Dscam2); Dscam3; Dscam4; EMC1; EMC10; ERR; ETHR; Eaat1; Egfr (Epidermal growth factor receptor); Eph; FMRFaR (FMRFamide receptor); Fas1 (Fasciclin-1); Fas2 (Fasciclin-2); Fas3 (Fasciclin-3); Fili; FucT6 (Alpha-(1,6)-fucosyltransferase); FucTA (Core alpha-(1,3)-fucosyltransferase); FucTB (Inactive alpha(1,3)-fucosyltransferase B); FucTC (Lewis-type alpha-(1,3)-fucosyltransferase); FucTD (Inactive alpha(1,3)-fucosyltransferase D); GABA-B-R2; GCS1; GalT1; GlcAT-I (Galactosylgalactosylxylosylprotein 3-beta-glucuronosyltransferase I); GlcAT-P (Galactosylgalactosylxylosylprotein 3-beta-glucuronosyltransferase P); GlcAT-S (Galactosylgalactosylxylosylprotein 3-beta-glucuronosyltransferase S); Glg1; Glut1 (Glucose transporter type 1); Gp210 (Nuclear pore membrane glycoprotein 210); Gyc32E (Guanylate cyclase 32E); Gyc76C (Receptor-type guanylate cyclase Gyc76C); Hs2st (Heparan sulfate 2-O-sulfotransferase); Hs6st; IA-2; ImpL2 (Neural/ectodermal development factor IMP-L2); InR (Insulin-like receptor); Ire1; Irk2; ItgaPS4 (Integrin alpha-PS4); ItgaPS5 (Integrin alpha-PS5); Itgbn (Integrin beta-nu); KCNQ; Kul; Lac (Lachesin); Lamp1; Lar (Tyrosine-protein phosphatase Lar); Lerp; Lgr1; Lkr; LpR1; LpR2; Mct1; Mgat1; Mgat2; Mmp2 (Matrix metalloproteinase-2); MsR1; MsR2; Mtp (Microsomal triacylglycerol transfer protein); Muc11A; N (Neurogenic locus Notch protein); NPFR (Neuropeptide F receptor); NaCP60E (Sodium channel protein 60E); Nct (Nicastrin); Nep1 (Neprilysin-1); Nep2 (Neprilysin-2); Nep3 (Neprilysin-3); Nep4 (Neprilysin-4); Nep5; Nep6; Nep7; Nepl12; Nepl13; Nepl14; Nepl15; Nepl16; Nepl17; Nepl18; Nepl19; Nepl20; Nepl21; Nepl4; Nepl6; Nepl7; Nepl8; Nepl9; Neto; Nlg1; Nlg2; Np; Nrg (Neuroglian); Nrk (Tyrosine-protein kinase transmembrane receptor Ror2); Nrt (Neurotactin); Nrx-1 (Neurexin 1); Nrx-IV (Neurexin-4); Oct-TyrR (Tyramine/octopamine receptor); Octalpha2R; Octbeta1R (Octopamine receptor beta-1R); Octbeta2R (Octopamine receptor beta-2R); Octbeta3R (Octopamine receptor beta-3R); Ost48 (Dolichyl-diphosphooligosaccharide--protein glycosyltransferase 48 kDa subunit); PEK (Eukaryotic translation initiation factor 2-alpha kinase); PGRP-LC (Peptidoglycan-recognition protein LC); PK1-R (Pyrokinin-1 receptor); PK2-R1; PK2-R2; Pal1 (Peptidyl-alpha-hydroxyglycine alpha-amidating lyase 1); Pde1c (Dual specificity calcium/calmodulin-dependent 3',5'-cyclic nucleotide phosphodiesterase 1); Pdfr (PDF receptor); Pgant1 (Polypeptide N-acetylgalactosaminyltransferase 1); Pgant2 (Polypeptide N-acetylgalactosaminyltransferase 2); Pgant3 (Polypeptide N-acetylgalactosaminyltransferase 3); Pgant35A (Polypeptide N-acetylgalactosaminyltransferase 35A); Pgant4 (N-acetylgalactosaminyltransferase 4); Pgant5 (Polypeptide N-acetylgalactosaminyltransferase 5); Pgant6 (N-acetylgalactosaminyltransferase 6); Pgant7 (N-acetylgalactosaminyltransferase 7); Pgant9 (Putative polypeptide N-acetylgalactosaminyltransferase 9); Pld; PlexA; PlexB (Plexin-B); Proc-R; Ptp10D (Tyrosine-protein phosphatase 10D); Ptp36E; Ptp4E; Ptp69D (Tyrosine-protein phosphatase 69D); Ptp99A (Tyrosine-protein phosphatase 99A); Pvr; RYa-R (RYamide receptor); Reck; Ret; Rh2 (Opsin Rh2); Rh4 (Opsin Rh4); Rh6 (Opsin Rh6); Rh7; Ror (Tyrosine-protein kinase transmembrane receptor Ror); S (Protein Star); SIFaR (Neuropeptide SIFamide receptor); SK (Small conductance calcium-activated potassium channel protein); SP1029; SPR (Sex peptide receptor); Sb (Serine proteinase stubble); Scgbeta; Scgdelta; Sdc (Syndecan); Ser (Protein serrate); Sfp24F; SiaT; Snmp2 (Sensory neuron membrane protein 2); Spase22-23 (Signal peptidase complex subunit 3); Sr-CIV; SsRbeta; Stim (Stromal interaction molecule homolog); Strn-Mlck; Syb (Synaptobrevin); Tace (ADAM 17-like protease); Tango1 (Transport and Golgi organization protein 1); Tapdelta; Tehao; Tie; TkR86C (Tachykinin-like peptides receptor 86C); TkR99D (Tachykinin-like peptides receptor 99D); Tl (Protein toll); Tmem131 (Transmembrane protein 131 homolog); Toll-6 (Toll-like receptor 6); Toll-7 (Toll-like receptor 7); Toll-9; Tollo (Toll-like receptor Tollo); Tpst (Protein-tyrosine sulfotransferase); Traf6; TrissinR (Trissin receptor); Try29F; Tsp26A; Tsp39D; Tsp42Ee; Tsp42El; Tsp5D; Tsp86D; Tsp96F; Vang; VhaAC45 (V-type proton ATPase subunit S1); Wsck (Putative inactive tyrosine-protein kinase Wsck); aln; alpha-Man-IIa (Alpha-mannosidase 2); alpha-Man-Ia (Mannosyl-oligosaccharide alpha-1,2-mannosidase IA); alpha4GT1 (Alpha1,4-N-acetylgalactosaminyltransferase 1); alpha4GT2 (Alpha1,4-N-acetylgalactosaminyltransferase 2); arr; axo (Axotactin); babo (Receptor protein serine/threonine kinase babo); bai (Transmembrane emp24 domain-containing protein bai); bark (Protein bark beetle); bdl (Protein borderless); beta3GalTII; beta4GalNAcTA (Beta1,4-N-acetylgalactosaminyltransferase A); beta4GalNAcTB (Beta1,4-N-acetylgalactosaminyltransferase B); beta4GalT7 (Beta-1,4-galactosyltransferase 7); boi; botv (Exostosin-3); brn (Beta-1,4-mannosylglycolipid beta-1,3-N-acetylglucosaminyltransferase brn); btl (Fibroblast growth factor receptor homolog 2); cac (Voltage-dependent calcium channel type A subunit alpha-1); caps; chp (Chaoptin); crb (Protein crumbs); cue (Protein cueball); dlp; dnt (Inactive tyrosine-protein kinase Dnt); dome (Cytokine receptor); dpr1; dpr10; dpr11; dpr12; dpr13; dpr14; dpr15; dpr16; dpr17; dpr18; dpr19; dpr2; dpr20; dpr21; dpr3; dpr4; dpr5; dpr6; dpr7; dpr8; dpr9; drl (Inactive tyrosine-protein kinase Drl); drpr (Protein draper); ds (Protein dachsous); dtn; eca (Transmembrane emp24 domain-containing protein eca); egr (Tumor necrosis factor family member eiger); fend (Transmembrane protein fend); fj (Extracellular serine/threonine protein kinase four-jointed); flz (Serine protease filzig); fng (Fringe glycosyltransferase); fra; frac; fw; fz (Frizzled); fz2 (Frizzled-2); goe (Protein gone early); gol (E3 ubiquitin-protein ligase goliath); grk (Protein gurken); grnd (Tumor necrosis factor receptor superfamily member grnd); gzl (E3 ubiquitin-protein ligase Godzilla); hig (Locomotion-related protein Hikaru genki); htl (Fibroblast growth factor receptor homolog 1); if (Integrin alpha-PS2); ihog (Interference hedgehog); kek2; kek5; kek6; kirre; klg; kug (Fat-like cadherin-related tumor suppressor homolog); kuz; l(1)G0289; l(1)G0320; l(3)80Fg; lectin-33A; loj; ltl; mAChR-A (Muscarinic acetylcholine receptor DM1); mesh (Protein mesh); mew (Integrin alpha-PS1); moody (G protein-coupled receptor moody); mthl1 (Probable G protein-coupled receptor Mth-like 1); mthl10 (Probable G protein-coupled receptor Mth-like 10); mtt; mys (Integrin beta-PS); nSyb (Neuronal synaptobrevin); ninaE (Opsin Rh1); nrm (Nurim homolog); nrv1 (Sodium/potassium-transporting ATPase subunit beta-1); nrv2 (Sodium/potassium-transporting ATPase subunit beta-2); nrv3; opm; otk (Tyrosine-protein kinase-like otk); otk2; oxt; p24-2; para (Sodium channel protein para); peb; pip (Uronyl 2-sulfotransferase homolog pip); put (Receptor protein serine/threonine kinase put); rdog; rho-4; rho-5 (Inactive rhomboid protein 1); rk; robo2; rst (Irregular chiasm C-roughest protein); sNPF-R; sas (Putative epidermal cell surface receptor); sax; scb (Integrin alpha-PS3); scramb1; sdk (Protein sidekick); sfl (Bifunctional heparan sulfate N-deacetylase/N-sulfotransferase); shg (DE-cadherin); side-IV; side-VIII; sli (Protein slit); sns; sog (Dorsal-ventral patterning protein Sog); sotv (Exostosin-2); spi (Protein spitz); sqa; sta (Small ribosomal subunit protein uS2); stan (Protocadherin-like wing polarity protein stan); stj; stol; svr (Carboxypeptidase D); sws (Neuropathy target esterase sws); tctn (Tectonic); teq; tkv; tll (Protein tailless); tor (Tyrosine-protein kinase receptor torso); tpr; trn; trp (Transient receptor potential protein); trpl (Transient-receptor-potential-like protein); ttv (Exostosin-1); tutl (Protein turtle); twr; uif; unc-5 (Netrin receptor unc-5); uzip (Protein unzipped); wdp (Protein windpipe); wgn (Tumor necrosis factor receptor superfamily member wgn); wit; wrapper